Pathway figure: Cartoon of Wnt signaling pathway
Paper: Hilbert-Schmidt and Sobol sensitivity indices for static and time series Wnt signaling measurements in colorectal cancer - part A. Shriprakash Sinha. BMC Syst Biol. 2017;11:120. PMC5716378, F1

Caption: A cartoon of Wnt signaling pathway. Part (a) represents the destruction of β-catenin leading to the inactivation of the Wnt target gene. Part (b) represents activation of Wnt target gene
